Ceramide phosphomannosylinositol (d20:0)
========================================

SwissLipids class SLM:000509169.
Synonyms: a mannosylinositol phospho-N-acyleicosasphinganine | Man-1-2-Ins-1-P-Cer(d20:0)(1-) | mannosylinositol C20 phosphodihydroceramide(1-) | MIPC(d20:0)(1-)
Parent class: Ceramide phosphomannosylinositol
Formula: C33H62NO16PR
SMILES: C(CCCCCC[C@H]([C@H](COP(=O)(O[C@H]1[C@@H]([C@H]([C@@H]([C@H]([C@H]1O)O)O)O)OC2[C@H]([C@H]([C@@H]([C@H](O2)CO)O)O)O)[O-])NC(=O)*)O)CCCCCCCCCC
ChEBI: CHEBI:138894
Lipid structures in the class: 21